Zfp748 (MGI:MGI:1916455)
Organism: Mus musculus
Type: Gene Ontology causal activity model

Annotated activities:
- Zfp748 acts causally upstream of or within negative regulation of transcription by RNA polymerase II [genetic interaction: PMID 19850934]
- Zfp748 has protein binding; input Trim28 [physical interaction: PMID 15469996]
- Zfp748 has protein binding; input Sry [physical interaction: PMID 15469996]
- Zfp748 has protein-macromolecule adaptor activity; input Sry [physical interaction: PMID 19850934]
- Zfp748 has protein-macromolecule adaptor activity; input Trim28 [physical interaction: PMID 19850934]
Other statements:
- Zfp748 (located in cytoplasm) [direct assay: PMID 15469996]
- Zfp748 (located in nucleus) [direct assay: PMID 15469996]